Muscarinic acetylcholine receptor M2
Homo sapiens, CORUM

Co-expression of a form of wild type human M2 and a Receptor Activated Solely by Synthetic Ligand (RASSL) variant of the human M3 receptor resulted in concurrent detection of each of M2-M2 and M3-M3 homomers alongside M2-M3 heteromers at the surface of stably transfected Flp-In(TM) T-REx(TM) 293 cells. In this setting occupancy of the receptors with a muscarinic antagonist was without detectable effect on any of the muscarinic oligomers. However, selective agonist occupancy of the M2 receptor resulted in enhanced M2-M2 homomer interactions but decreased M2-M3 heteromer interactions (PMID: 25918156).

Synonyms: CHRM2 homodimer
Functions: G protein-coupled receptor signaling pathway; G protein-coupled acetylcholine receptor signaling pathway
Drugs: Methanthelinium binds competitively and non-selectively to all five human muscarinic acetylcholine receptor subtypes with nanomolar affinity and is able to functionally inhibit ACh responses in a competitive fashion, with a slight subtype preference for M1 and M4 (PMID: 29938305). Glycopyrrolate (glycopyrronium bromide), a quaternary ammonium compound, is a muscarinic receptor antagonist which has been used in pre-anaesthetic medication to reduce gastric acid and salivary secretions or to reverse neuromuscular blockade. Glycopyrrolate has been used as a bronchodilator in patients with asthma and COPD (PMID: 10385241). Revefenacin is a potent and selective antagonist with similar affinity for the different subtypes of muscarinic receptors (M1-M5). Revefenacin treatment delivered via nebulization led to improvements in lung function in patients with COPD (PMID: 33821890). Fesoterodine is a muscarinic receptor antagonist with high and nearly equal affinity for both the M2 and M3 muscarinic receptors, poor penetration of the blood-brain barrier, lack of hepatic first-pass activation -fesoterodine being rapidly and extensively converted to its active metabolite, 5-hydroxymethyl tolterodine, by ubiquitous esterases-, and its extended-release formulation. Fesoterodine's pharmacological profile is optimal for the treatment of overactive bladder (PMID: 29803689). Trospium is an oral pan-muscarinic receptor antagonist that is approved for the treatment of overactive bladder. Its highly polar tertiary amine structure prevents it from reaching detectable levels in the cerebrospinal fluid and should obviate adverse central nervous system effects (PMID: 33626254). Tolterodine and solifenacin are antimuscarinic agents developed for the treatment of overactive bladder (OAB) (PMID: 20970066). Atropine and propantheline are anticholinergic agents. The acid secretion of the nervous phase of gastric secretion was inhibited by the anticholinergic drugs. They influenced gastric secretion to a greater extent than saliva flow. Propantheline has a selective action on the stomach superior to atropine (PMID: 14486841). Solanaceaeous plants such as Atropa, Datura, Duboisia, Hyoscyamus and Scopolia exclusively produce the tropane alkaloids hyoscyamine and scopolamine and are widely used as anticholinergic drugs, which act on the parasympathetic nervous system (PMID: 22305072). Bethanechol is a direct-acting muscarinic receptor agonist. Oral bethanechol significantly improves contraction pressures and bolus transit in the smooth muscle portion of the esophagus in patients with severe ineffective esophageal motility (IEM) (PMID: 17413603).
Cell line: Flp-In(TM) T-REx(TM) 293 cells
Purification: fluorescent resonance energy transfer
Reference: PMID 25918156

Subunits (1):
- CHRM2 (cholinergic receptor muscarinic 2): Muscarinic acetylcholine receptor M2
